ARL14EP (Homo sapiens): relations recorded in Comparative Toxicogenomics Database

ARL14EP is affected by 2,3,7,8-tetrachlorodibenzodioxine [PMID 17101203]; N(alpha)-methyl-L-tryptophan [PMID 31054353]; Resveratrol [PMID 23557933]; Zinc deficiency [PMID 22171008]; aflatoxin B1 [PMID 27153756]; aflatoxin M1 [PMID 30928695]; all-trans-retinoic acid [PMID 33167477]; benzo[a]pyrene [PMID 27901495]; cadmium atom [PMID 35301059]; copper(II) sulfate [PMID 19549813]; dicrotophos [PMID 28302478]; diethylstilbestrol [PMID 36621641]; folic acid [PMID 21867686]; polychlorobiphenyl [PMID 21334430]; valproic acid [PMID 23179753, 29154799].